Network: E2 to nuclear-initiated estrogen signaling pathway
KEGG network element N01364, Homo sapiens
Type: Env factor

Definition:
E2 -> ESR1/2 => (EGF,FGF9,DLL)

Steps:
(1) E2 (Estradiol-17beta) activates ESR1/2 (ESR1, ESR2).
(2) ESR1/2 induces expression of (EGF,FGF9,DLL) (EGF, FGF9, DLL1, DLL3, DLL4).

Perturbants:
C00951 (E2)  Estradiol-17beta

Genes:
ESR1; estrogen receptor 1 (GeneID 2099)
ESR2; estrogen receptor 2 (GeneID 2100)
EGF; epidermal growth factor (GeneID 1950)
FGF9; fibroblast growth factor 9 (GeneID 2254)
DLL1; delta like canonical Notch ligand 1 (GeneID 28514)
DLL3; delta like canonical Notch ligand 3 (GeneID 10683)
DLL4; delta like canonical Notch ligand 4 (GeneID 54567)

Network maps:
Nuclear receptor signaling (cancer) (nt06227)

Pathways:
Chemical carcinogenesis - receptor activation (hsa05207)

Diseases:
Breast cancer (H00031)

References:
Finlay-Schultz J and Sartorius CA. Steroid hormones, steroid receptors, and breast cancer stem cells. J Mammary Gland Biol Neoplasia 20:39-50 (2015) doi:10.1007/s10911-015-9340-5
Chen B et al. Involvement of the Estrogen and Progesterone Axis in Cancer Stemness: Elucidating Molecular Mechanisms and Clinical Significance. Front Oncol 10:1657 (2020) doi:10.3389/fonc.2020.01657
Harrison H et al. Oestrogen increases the activity of oestrogen receptor negative breast cancer stem cells through paracrine EGFR and Notch signalling. Breast Cancer Res 15:R21 (2013) doi:10.1186/bcr3396
Mallepell S et al. Paracrine signaling through the epithelial estrogen receptor alpha is required for proliferation and morphogenesis in the mammary gland. Proc Natl Acad Sci U S A 103:2196-201 (2006) doi:10.1073/pnas.0510974103
